hyperpolarization activated cyclic nucleotide-gated potassium channel 2
KEGG ortholog K04955
Symbol: HCN2

## Pathways
* cAMP signaling pathway (map04024)
* GnRH secretion (map04929)

## Diseases
* Febrile seizures (H00783)
* Generalized epilepsy with febrile seizures plus (H02564)

## Functional classification
* KEGG Orthology (KO) > Brite Hierarchies > Protein families: signaling and cellular processes > Ion channels
* Ion channels > Voltage-gated cation channels > Cyclic nucleotide-gated channel (HCN)

## Genes in model organisms
* Homo sapiens (human): HCN2
* Mus musculus (house mouse): Hcn2
* Drosophila melanogaster (fruit fly): Ih
* Rattus norvegicus (rat): Hcn2
* Danio rerio (zebrafish): LOC101885373, hcn2b

## Cross-references
* GO: 0005249
* TC: 1.A.1.5.11 1.A.1.5.29

## References
* Vaccari T et al. The human gene coding for HCN2, a pacemaker channel of the heart. Biochim Biophys Acta 1446:419-25 (1999) doi:10.1016/S0167-4781(99)00092-5
